Alpk1 (MGI:MGI:1918731)
Organism: Mus musculus
Type: Gene Ontology causal activity model

Annotated activities:
- Alpk1 acts causally upstream of or within response to bacterium [PMID 23012479]